EPHA8 (EPH receptor A8)
Signalling relations curated in SPIKE. Organism: Homo sapiens.

Member of: RTKs (family)
Interacts with: FYN (IP) [PMID 16713569]; PIK3CG (IP) [PMID 16189514]